SynGO synapse annotation of Flrt3
GO-CAM causal activity model. Organism: Mus musculus.
Rationale: Fig.2,3; The authors use both a dom neg FLRT3 protein and a shRNA knockdown and observe a reduction in the number of exc. synapses. The membrane adhesion part of FLRT3 with LPHN3 is shown directly by co-cultured LPHN3-GFP expressing neurons and FLRT3 expressing HEK cells that induces clustering of LPHN3.. Experimental description: from Supplemental Experimental Procedures; "Hippocampal neurons were cultured from P0 Long-Evans rats (Charles River) and plated on poly-D-lysine (Millipore), and laminin (Invitrogen) coated chamber slides (Nalge Nunc International)." Overexpressed protein: "Full-length cDNAs encoding mouse Flrt1, Flrt2, Flrt3, and Lphn3 (accession numbers BC070403, BC096471, BC052043, and BC088989, respectively) and a partial Lphn1 cDNA (BC085138) were purchased from Thermo Scientific/Open Biosystems" 11/12/2017 Pim - Because the most important data is obtained with the overexpressed mouse protein, I use mouse as selected species.

Annotated activities:
1. activity of Flrt3 [RNAi, cell-based assay, confocal microscopy, over expression analysis: PMID 22405201]
   part of: synaptic membrane adhesion (occurs in glutamatergic synapse (part of hippocampal formation)) [PMID 22405201]

Gene products: Flrt3